Pathway figure: Schematic representation of effect of depletion of the syntaxin-5 complex on the autophagic pathway
Paper: Autophagic substrate clearance requires activity of the syntaxin-5 SNARE complex. Maurizio Renna, et al. J Cell Sci. 2011 Feb 1;124(3):469-482. PMC3022001, F12
Possible Homo sapiens genes, matched automatically to the figure's text: SNX5, SNAR-E, SEC22B

Caption: Schematic representation of effect of depletion of the syntaxin-5 complex on the autophagic pathway. The endoplasmic reticulum is the site of synthesis and maturation of proteins entering the secretory pathway. Depletion of the syntaxin-5 SNARE complex impairs the ER-to-Golgi transport normally occurring in eukaryotic cells (light blue arrows). As a consequence, the anterograde transport and therefore the activity of lysosomal proteases is reduced, resulting in the lysosomal compartment dysfunction, accumulation of autophagosomes and decreased degradation of autophagic substrates.
